Kinetic measurements of one enzymatic reaction
Escherichia coli: 6-phosphofructokinase (EC 2.7.1.11). Source: Reaction path of phosphofructo-1-kinase is altered by mutagenesis and alternative substrates (PMID 11300773).
  forward direction; concentration(D-Fructose 6-phosphate) 0.001 M, concentration(1-Carboxymethyl-ATP) 0 to 0.02 M, S_half(1-Carboxymethyl-ATP) 0.0006 M

Reaction: D-Fructose 6-phosphate + 1-Carboxymethyl-ATP <-> D-Fructose 1,6-bisphosphate + 1-Carboxymethyl-ADP (SABIO-RK)